Candidate Homo sapiens genes, from OCR of the figure and alias matching: MIR326, PTBP1, PIK3CA, PIK3CB, PIK3CD, PIK3CG, PIK3R3, PIK3R4, PIK3R5, PIK3R6, PIK3R1, PIK3R2

Caption: Proposed mechanism for how hypoxic preconditioning rejuvenates OM-MSCs against ICH. In the microenvironment of ICH, the basal autophagy in normoxia OM-MSCs is insufficient, which accelerates the cellular senescence of transplanted OM-MSCs. Compared with normoxia OM-MSCs, hypoxic preconditioning upregulates the expression of miR-326 in OM-MSCs. miR-326 could promote autophagy by targeting PTBP1/PI3K signaling pathway. The sufficient autophagy can maintain OM-MSC functional survival. As a result, hypoxic preconditioning delays OM-MSC senescence and augments the therapeutic efficacy of OM-MSCs in ICH.
Paper: Hypoxic preconditioning rejuvenates mesenchymal stem cells and enhances neuroprotection following intracerebral hemorrhage via the miR-326-mediated autophagy. Jianyang Liu, et al. Stem Cell Res Ther. 2021;12:413. PMC8296710, F9
Pathway figure: Hypoxic preconditioning rejuvenates mesenchymal stem cells and enhances neuroprotection following intracerebral hemorrhage via the miR-326-mediated autophagy
